MNXR139918: hydrazine dehydrogenase

Reaction: 4 H(+) (MNXM1) + N2 (MNXM51036) + 4 a reduced c-type cytochrome (MNXM731959) = 4 an oxidized c-type cytochrome (MNXM230) + hydrazine (MNXM728383)
Mass and charge balanced.
Compounds:
- H(+) (MNXM1; mnx:PROTON), H, charge 1, SMILES [H+]
- N2 (MNXM51036; chebi:17997), N2, charge 0, SMILES N#N
- a reduced c-type cytochrome (MNXM731959; metacycM:Cytochromes-C-Reduced), C34H32FeN4O4S2*2, charge -2, SMILES [*]SC(C)C1=C(C)C2=CC3=C(C(C)S[*])C(C)=C4C=C5C(C)=C(CCC(=O)[O-])C6=[N+]5[Fe-2]5(N7C(=CC1=[N+]25)C(C)=C(CCC(=O)[O-])C7=C6)N43
- an oxidized c-type cytochrome (MNXM230; metacycM:Cytochromes-C-Oxidized), C34H32FeN4O4S2*2, charge -1, SMILES [*]SC(C)C1=C(C)C2=CC3=C(C(C)S[*])C(C)=C4C=C5C(C)=C(CCC(=O)[O-])C6=[N+]5[Fe-]5(N7C(=CC1=[N+]25)C(C)=C(CCC(=O)[O-])C7=C6)N43
- hydrazine (MNXM728383; chebi:15571), H4N2, charge 0, SMILES [H]N([H])N([H])[H]
EC numbers: 1.7.2.8 (hydrazine dehydrogenase)

The same reaction in each source database:
- MetaCyc 1.7.99.8-RXN: hydrazine + 4 an oxidized c-type cytochrome => N2 + 4 a reduced c-type cytochrome + 4 H+
